MNXR116847: RXN-11311.c

Reaction: UDP-N-acetylmuramoyl-L-alanyl-D-glutamyl-N6-(L-seryl-L-alanyl)-L-lysyl-D-alanyl-D-alanine (MNXM22356) + a tRNAser (MNXM91028) = UDP-N-acetylmuramoyl-L-alanyl-gamma-D-glutamyl-N6-(L-alanyl)-L-lysyl-D-alanyl-D-alanine (MNXM739170) + an L-seryl-[tRNAser] (MNXM89803)
Not balanced or not checked.
Compounds:
- UDP-N-acetylmuramoyl-L-alanyl-D-glutamyl-N6-(L-seryl-L-alanyl)-L-lysyl-D-alanyl-D-alanine (MNXM22356; metacycM:CPD-12272), C46H72N11O29P2, charge -3, SMILES CC(=O)N[C@H]1[C@@H](OP(=O)([O-])OP(=O)([O-])OC[C@H]2O[C@@H](N3C=CC(=O)NC3=O)[C@H](O)[C@@H]2O)O[C@H](CO)[C@@H](O)[C@@H]1O[C@H](C)C(=O)N[C@@H](C)C(=O)N[C@H](CCC(=O)N[C@@H](CCCCNC(=O)[C@H](C)NC(=O)[C@@H]([NH3+])CO)C(=O)N[C@H](C)C(=O)N[C@H](C)C(=O)[O-])C(=O)[O-]
- a tRNAser (MNXM91028; metacycM:SER-tRNAs), C28H34N11O21P3*, charge -3, SMILES [*]OP(=O)([O-])OC[C@H]1O[C@@H](N2C=CC(N)=NC2=O)[C@H](O)[C@@H]1OP(=O)([O-])OC[C@H]1O[C@@H](N2C=CC(N)=NC2=O)[C@H](O)[C@@H]1OP(=O)([O-])OC[C@H]1O[C@@H](N2C=NC3=C(N)N=CN=C32)[C@H](O)[C@@H]1O
- UDP-N-acetylmuramoyl-L-alanyl-gamma-D-glutamyl-N6-(L-alanyl)-L-lysyl-D-alanyl-D-alanine (MNXM739170; keggC:C04894), C43H70N10O27P2, charge 0, SMILES CC(=O)N[C@H]1[C@@H](OP(=O)(O)OP(=O)(O)OC[C@H]2O[C@@H](N3C=CC(=O)NC3=O)[C@H](O)[C@@H]2O)O[C@H](CO)[C@@H](O)[C@@H]1O[C@H](C)C(=O)N[C@@H](C)C(=O)N[C@H](CCC(=O)N[C@@H](CCCCNC(=O)[C@H](C)N)C(=O)N[C@H](C)C(=O)N[C@H](C)C(=O)O)C(=O)O
- an L-seryl-[tRNAser] (MNXM89803; metacycM:Charged-SER-tRNAs), C31H40N12O23P3*, charge -2, SMILES [*]OP(=O)([O-])OC[C@H]1O[C@@H](N2C=CC(N)=NC2=O)[C@H](O)[C@@H]1OP(=O)([O-])OC[C@H]1O[C@@H](N2C=CC(N)=NC2=O)[C@H](O)[C@@H]1OP(=O)([O-])OC[C@H]1O[C@@H](N2C=NC3=C(N)N=CN=C32)[C@H](OC(=O)[C@@H]([NH3+])CO)[C@@H]1O
EC numbers: 2.3.2; 2.3.2.-

The same reaction in each source database:
- MetaCyc RXN-11311: UDP-N-acetyl-alpha-D-muramoyl-L-alanyl-gamma-D-glutamyl-N6-(L-alanyl)-L-lysyl-D-alanyl-D-alanine + an L-seryl-[tRNAser] => UDP-N-acetylmuramoyl-L-alanyl-D-glutamyl-N6-(L-seryl-L-alanyl)-L-lysyl-D-alanyl-D-alanine + a tRNAser + H+
- ModelSEED rxn21626 (RXN-11311.c): UDP-N-acetylmuramoyl-L-alanyl-D-glutamyl-N6-(L-alanyl)-L-lysyl-D- alanyl-D-alanine + Charged-SER-tRNAs = H+ + UDP-N-acetylmuramoyl-L-alanyl-D-glutamyl-N6-(L-alanyl-L-seryl)-L-lysyl-D-alanyl-D-alanine + SER-tRNAs
